Organism: Homo sapiens

Complexes listed under this subunit:
BAG6, [this subunit] [PDB; PDB:6au8]
HT_SC_Cluster125: SGTA, UBL4A, [this subunit], UBL4B, SGTB [Compleat]
Bag6-Ubl4A-Trc35 Complex: UBL4A, BAG6, [this subunit] [CORUM, Compleat, ComplexPortal, hu.MAP2; PMID 25535373, 21636303, 14755292, 20676083, 23246001; PDB:6au8, PDB:4wwr, PDB:4x86]

Subunit: GET4